Ortholog: ATP-binding cassette, subfamily B, salmochelin/enterobactin exporter
KEGG ortholog K18895
Symbol: iroC

## Pathways
ABC transporters (map02010)

## Functional classification
KEGG Orthology (KO) > Brite Hierarchies > Protein families: signaling and cellular processes > Transporters
Transporters > ABC transporters, eukaryotic type > ABCB (MDR/TAP) subfamily > ABCB-BAC subgroup

## Cross-references
COG: COG1132
TC: 3.A.1.106.7

## References
Muller SI et al. Salmochelin, the long-overlooked catecholate siderophore of Salmonella. Biometals 22:691-5 (2009) doi:10.1007/s10534-009-9217-4
Crouch ML et al. Biosynthesis and IroC-dependent export of the siderophore salmochelin are essential for virulence of Salmonella enterica serovar Typhimurium. Mol Microbiol 67:971-83 (2008) doi:10.1111/j.1365-2958.2007.06089.x
